SIB 1757
Mus musculus, Comparative Toxicogenomics Database, MeSH C120147

Interactions in context:
- SIB 1757 inhibits the reaction [Acetaminophen results in increased activity of NOS2 protein] (PMID 12547406)

Effects on cell and tissue processes:
- SIB 1757 results in decreased neuronal signal transduction, in Cerebellum, Cells, Cultured (PMID 33068620)
- SIB 1757 results in increased positive regulation of retinoic acid receptor signaling pathway, in Embryo, Mammalian, Fibroblasts, Cell Line (PMID 26820057)
